Possible Homo sapiens genes, matched automatically to the figure's text: SOD3, SRC, GSK3B, BRAF, CTNNB1

Caption: SOD3 regulation of signal transduction. (A) Low level of SOD3 expression increases RTK and SRC phosphorylation and allows signaling through small GTPase RAS by increasing GEF expression and decreasing GAP and GDI expression. (B) High level of SOD3 expression increases RTK and SRC phosphorylation but inactivates small GPTase RAS by decreasing GEF expression and increasing GAP and GDI expression. Thereby, the signal does not proceed to mitogenic pathway. (C) High level of SOD3 expression increases WWTR1 and AXIN2 expression inhibiting β-CATENIN nuclear entry, which then attenuates growth. AXIN2, axis inhibition protein 2; GDI, guanine nucleotide disassociation inhibitor; GEF, guanine nucleotide exchange factor; WWTR1, WW domain containing transcription regulator 1.
Paper: Carcinogenesis and Reactive Oxygen Species Signaling: Interaction of the NADPH Oxidase NOX1–5 and Superoxide Dismutase 1–3 Signal Transduction Pathways. Alessia Parascandolo, et al. Antioxid Redox Signal. 2019 Jan 20;30(3):443-486. PMC6393772, FIG. 7.
Pathway figure: Carcinogenesis and Reactive Oxygen Species Signaling: Interaction of the NADPH Oxidase NOX1–5 and Superoxide Dismutase 1–3 Signal Transduction Pathways
